Ribonucleoside-diphosphate reductase 2 subunit beta (nrdF, b2676, UniProt P37146); also called R2F protein, Ribonucleotide reductase 2

Organism: Escherichia coli K-12 MG1655
EC: 1.17.4.1
General function: Involved in oxidoreductase activity
Specific function: Provides the precursors necessary for DNA synthesis. Catalyzes the biosynthesis of deoxyribonucleotides from the corresponding ribonucleotides. R2F contains the tyrosyl radical required for catalysis

Reactions:
dADP + Thioredoxin disulfide + Water <=> Thioredoxin + ADP
dUDP + Thioredoxin disulfide + Water <=> Thioredoxin + Uridine 5'-diphosphate
dGDP + Thioredoxin disulfide + Water <=> Guanosine diphosphate + Thioredoxin
dCDP + Thioredoxin disulfide + Water <=> Thioredoxin + CDP
2'-Deoxyribonucleoside diphosphate + Thioredoxin disulfide + Water <=> Ribonucleoside diphosphate + Thioredoxin
Guanosine diphosphate + a reduced NrdH glutaredoxin-like protein => Water + an oxidized NrdH glutaredoxin-like protein + dGDP
Adenosine diphosphate + a reduced NrdH glutaredoxin-like protein + ADP => an oxidized NrdH glutaredoxin-like protein + Water + dADP
CDP + a reduced NrdH glutaredoxin-like protein => Water + dCDP + an oxidized NrdH glutaredoxin-like protein
glutaredoxin + Uridine 5'-diphosphate => dUDP + glutaredoxin + Water
Guanosine diphosphate + glutaredoxin => dGDP + glutaredoxin + Water
CDP + glutaredoxin => dCDP + glutaredoxin + Water
ADP + glutaredoxin => dADP + glutaredoxin + Water

Metabolites:
ADP; CDP; dADP; dCDP; dGDP; dUDP; Guanosine diphosphate; Thioredoxin; Uridine 5'-diphosphate; Water

Gene Ontology:
Function: binding; catalytic activity; cation binding; ion binding; metal ion binding; oxidoreductase activity; oxidoreductase activity, acting on CH or CH2 groups; oxidoreductase activity, acting on CH or CH2 groups, disulfide as acceptor; ribonucleoside-diphosphate reductase activity; transition metal ion binding
Process: cellular nitrogen compound metabolic process; deoxyribonucleoside diphosphate metabolic process; metabolic process; nitrogen compound metabolic process; nucleobase, nucleoside and nucleotide metabolic process; nucleobase, nucleoside, nucleotide and nucleic acid metabolic process; nucleoside diphosphate metabolic process; nucleoside phosphate metabolic process; nucleotide metabolic process; oxidation reduction

References:
PMID 9278503, PMID 2649479, PMID 16738553, PMID 8195103, PMID 9205837